Model for FRK-1 regulation of Wnt asymmetry in dividing seam cells
Asymmetric Wnt Pathway Signaling Facilitates Stem Cell-Like Divisions via the Nonreceptor Tyrosine Kinase FRK-1 in Caenorhabditis elegans. Danielle Mila, et al. Genetics. 2015 Nov;201(3):1047-1060. PMC4649634, F7

Model for FRK-1 regulation of Wnt asymmetry in dividing seam cells. During normal seam cell divisions, high levels of FRK-1 in the anterior nucleus influence POP-1 accumulation, while low levels of FRK-1 facilitate export from the posterior seam cell (top). FRK-1 activity is likely via modification of the WRM-1 complex or perhaps through POP-1 to prevent a WRM-1/POP-1 interaction. Additionally, FRK-1 appears to act in parallel with SYS-1 in either case. In the absence of FRK-1, the WRM-1 complex is improperly localized, with no change in SYS-1, compromising the fate of each daughter cell (bottom), resulting in a symmetric division with an anterior cell size but more posterior gene expression pattern. Thus, the cells in the bottom frame are labeled “compromised” because it cannot be assumed that the posterior fate is the default setting in the absence of FRK-1, since normally there are low levels of FRK-1 in the posterior nucleus, as opposed to none.

Possible Caenorhabditis elegans genes, matched automatically to the figure's text: wrm-1, frk-1, pop-1, sys-1
